NELFA: pathway-derived functional interactions
Reactome functional interaction network. Organism: Homo sapiens.

NELFA is acted on by [catalysis, same complex, shared input] CCNK, CCNT1, CCNT2, CDK9.
NELFA is acted on by [expression control] TAF1, YY1.
NELFA is functionally linked, without direction, to [same complex, shared input] AFF4, CCNH, CDC73, CDK12, CDK7, CTDP1, CTR9, EAF1, EAF2, ELL, ELOA, ELOA2, ELOB, ELOC, ERCC2, ERCC3, GTF2F1, GTF2F2, GTF2H1, GTF2H2, GTF2H3, GTF2H4, GTF2H5, IWS1, LEO1, MLLT1, MLLT3, MNAT1, NCBP1, NCBP2, NELFB, NELFCD, NELFE, PAF1, POLR2A, POLR2B, POLR2C, POLR2D, POLR2E, POLR2F, POLR2G, POLR2H, POLR2I, POLR2J, POLR2K, POLR2L, RTF1, SKIC8, SSRP1, SUPT16H, SUPT4H1, SUPT5H, SUPT6H, TCEA1.